MNXR193138: long-chain-fatty-acid--CoA ligase

Reaction: 9-methyldecanoyl-CoA + H(+) + ADP + phosphate = 9-methyl-decanoic acid + ATP + CoA
Mass and charge balanced.
Compounds:
- 9-methyldecanoyl-CoA (MNXM1132337; metacycM:CPD-23345), C32H52N7O17P3S, charge -4, SMILES CC(C)CCCCCCCC(=O)SCCNC(=O)CCNC(=O)[C@H](O)C(C)(C)COP(=O)([O-])OP(=O)([O-])OC[C@H]1O[C@@H](N2C=NC3=C2N=CN=C3N)[C@H](O)[C@@H]1OP(=O)([O-])[O-]
- H(+) (MNXM1; mnx:PROTON), H, charge 1, SMILES [H+]
- ADP (MNXM40333; chebi:456216), C10H12N5O10P2, charge -3, SMILES NC1=NC=NC2=C1N=CN2[C@@H]1O[C@H](COP(=O)([O-])OP(=O)([O-])[O-])[C@@H](O)[C@H]1O
- phosphate (MNXM9; chebi:43474), HO4P, charge -2, SMILES [H]OP(=O)([O-])[O-]
- 9-methyl-decanoic acid (MNXM27590; chebi:179374), C11H22O2, charge 0, SMILES CC(C)CCCCCCCC(=O)O
- ATP (MNXM3; chebi:30616), C10H12N5O13P3, charge -4, SMILES NC1=NC=NC2=C1N=CN2[C@@H]1O[C@H](COP(=O)([O-])OP(=O)([O-])OP(=O)([O-])[O-])[C@@H](O)[C@H]1O
- CoA (MNXM727276; chebi:57287), C21H32N7O16P3S, charge -4, SMILES CC(C)(COP(=O)([O-])OP(=O)([O-])OC[C@H]1O[C@@H](N2C=NC3=C2N=CN=C3N)[C@H](O)[C@@H]1OP(=O)([O-])[O-])[C@@H](O)C(=O)NCCC(=O)NCCS
EC numbers: 6.2.1.3 (long-chain-fatty-acid--CoA ligase)

The same reaction in each source database:
- MetaCyc RXN-21448: 9-methyldecanoate + coenzyme A + ATP => 9-methyldecanoyl-CoA + ADP + phosphate
